pelargonic acid
Danio rerio, Comparative Toxicogenomics Database, MeSH C008776

Effects on cell and tissue processes:
- [azo rubin S affects fatty acid metabolic process] which results in increased abundance of pelargonic acid, in Embryo, Nonmammalian (PMID 35146542)
